KIN4 (SGD:S000005759)
GO-CAM causal activity model. Organism: Saccharomyces cerevisiae S288C.

Annotated activities:
- KIN4 acts in mitotic spindle orientation checkpoint signaling [mutant phenotype: PMID 16039591]
- KIN4 acts in protein localization to spindle pole body (input BFA1) [mutant phenotype: PMID 24850890]
- KIN4 has protein kinase activity [high throughput direct assay: PMID 16319894]
- KIN4 has protein serine/threonine kinase activity; input BFA1 [direct assay: PMID 17967947]
- KIN4 has protein serine/threonine kinase activity [sequence similarity: PMID 8465601]
Other statements:
- KIN4 (located in cell cortex) [direct assay: PMID 16039591]
- KIN4 (located in cellular bud neck) [direct assay: PMID 16039591]
- KIN4 (located in spindle pole body) [direct assay: PMID 16039590]